MNXR157057: Exchange of Pregnenolone Sulfate

Reaction: pregnenolone sulfate (MNXM732771) [side 1] = pregnenolone sulfate (MNXM732771) [side 2]
Mass and charge balanced. Transport between compartments.
Compounds:
- pregnenolone sulfate (MNXM732771; chebi:133000), C21H31O5S, charge -1, SMILES CC(=O)[C@H]1CC[C@H]2[C@@H]3CC=C4C[C@@H](OS(=O)(=O)[O-])CC[C@]4(C)[C@H]3CC[C@]12C

The same reaction in each source database:
- BiGG EX_prgnlones_e (Exchange of Pregnenolone Sulfate): Pregnenolone sulfate [model boundary] = Pregnenolone sulfate [extracellular]
- BiGG HMR_7947 (HMR 7947): Pregnenolone sulfate [endoplasmic reticulum] = Pregnenolone sulfate [cytosol]
- Rhea 73023: pregnenolone sulfate(out) = pregnenolone sulfate(in)
- VMH HMR_7947: pregnenolone sulfate [cytosol] => pregnenolone sulfate [endoplasmic reticulum]
